Water
Coturnix coturnix, Comparative Toxicogenomics Database, MeSH D014867

Water deficiency results in increased expression of:
- AQP2 (PMID 17303458)

Water deficiency results in increased expression of protein:
- AQP2 (PMID 15205186)
